Text mining of the figure suggests these Homo sapiens genes: ATF6, EIF2A, XBP1, ATF4

Caption: Regulation of host cellular endoplasmic reticulum (ER) stress by various ASFV proteins. ASFV modulates all three canonical branches of the unfolded protein response (UPR) which include ATF6, PERK, and IRE1 to reshape endoplasmic reticulum (ER) function and promote viral replication. ASFV infection triggers ER remodeling, a process mediated in part by the viral protein E146L. The viral protein B117L activates the ATF6 pathway and disrupts ER calcium homeostasis, leading to elevated cytosolic Ca2+ levels that enhance viral replication. Within the PERK branch, the viral protein EP152R regulates PERK activation, while MGF110-7L promotes phosphorylation of its downstream target eIF2α. Additional viral proteins, including H359L, C315R, and E66L, further increase PKR phosphorylation levels, thereby suppressing global protein translation while selectively inducing ATF4 expression. In the IRE1 pathway, ASFV influences multiple IRE1-dependent signaling outputs, including regulated IRE1-dependent decay (RIDD), splicing of XBP1 mRNA to generate the active transcription factor XBP1s, and activation of the JNK signaling cascade. Viral proteins highlighted in red denote ASFV gene products that interact with or modulate specific host UPR components. Collectively, these interactions illustrate how ASFV fine-tunes ER stress signaling to balance host cell survival with efficient viral replication. (Created with the Bior ender online software (www.biorender.com))
Paper: Host-pathogen interactions in African swine fever: From viral entry to systemic disease progression. Danyang Zhang, et al. Cell Insight. 2026 Feb;5(1). PMC12830214, F2
Pathway figure: Host cellular endoplasmic reticulum (ER) stress by various ASFV proteins
